# grh (grainy head)

Organism: Drosophila melanogaster
Source: DroID transcription factor to gene interactions

Targets from REDfly-18-JAN-11 (6):
- Ddc (Dopa decarboxylase)
- dpp (decapentaplegic)
- ftz (fushi tarazu)
- tll (tailless)
- Ubx (Ultrabithorax)
- zen (zerknullt)
